Glycan: (GlcNAc)7 (Man)3 (Asn)1
KEGG glycan G10866

## Properties
Mass: 1908.8 (Asn)
Composition: (GlcNAc)7 (Man)3 (Asn)1

## Cross-references
CCSD
GlyTouCan: G37140SO
JCGGDB: JCGG-STR026068
